A compound

[Properties]
- Formula: C19H17Cl3N2S. HNO3
- Exact mass: 473.0134
- Mol weight: 474.79

The compound described above: Butoconazole nitrate
KEGG compound C08066

[Comment]
- Same as: D00880

[Cross-references]
- CAS: 64872-77-1
- PubChem: 10266
- ChEBI: 3241
- J-GLOBAL: J395.789F
